FMN regulon
Shewanella sp MR-7, RegPrecise 3

Biological process: Riboflavin biosynthesis
Effector: Flavin mononucleotide
Regulator family: RF00050
Regulog: FMN - Shewanellaceae
Regulator type: RNA regulatory element
Size: 1 genes in 1 operons
Method: comparative genomics reconstruction; positions are relative to the first gene's start codon

Regulated operons:
- ribB. Element: TTTGCCAGCATAGCA... at -259 (score 41.9). Genes: ribB (Shewmr7_0129): 3,4-dihydroxy-2-butanone 4-phosphate synthase.
